Potential Role of RP105 in Regulation of Inflammation and Osteoclastogenesis During Inflammatory Diseases
The Potential Role of RP105 in Regulation of Inflammation and Osteoclastogenesis During Inflammatory Diseases. Zhou Fan, et al. Front Cell Dev Biol. 2021;9:713254. PMC8369417, F1

Pathways involve in physiological osteoclastogenesis. RANKL/RANK complex recruits TRAF6 to express AP1 through MAPKs and NF-κB through NF-κB signaling pathway (). At the same time, Ca2+signaling pathway mediated by ITAM signaling promotes transcription of NFATc1 as well as the production osteoclastogenic factors CTSK, TRAP, and CLC-7. RANKL/RANK and ITAM signaling together complete the differentiation progress though the Ca2+signaling pathway (). RANKL/RANK also enhance NFATc1 via inhibiting GSK-3β (). ITAM, immunoreceptor tyrosine-based activation motif.

Candidate Homo sapiens genes, from OCR of the figure and alias matching: RAC1, TRAF6, TREM2, OSCAR, SYK, NFATC1, EEIG1, CTSK, 100187907, MITF, DCSTAMP, BTK, BLNK, PLCG2, VAV3, CDC42
Candidate Mus musculus genes, from OCR of the figure and alias matching: Rac1, Traf6, Trem2, Oscar, Syk, Nfatc1, Eeig1, Ctsk, Mitf, Btk, Blnk, Plcg2, Vav3, Cdc42
